xylulose-5-phosphate/fructose-6-phosphate phosphoketolase
KEGG ortholog K01621
Symbol: xfp, xpk
EC: 4.1.2.9, 4.1.2.22

[Reactions catalysed]
D-Fructose 6-phosphate + Orthophosphate <=> Acetyl phosphate + D-Erythrose 4-phosphate + H2O (R00761)
D-Xylulose 5-phosphate + Orthophosphate <=> Acetyl phosphate + D-Glyceraldehyde 3-phosphate + H2O (R01621)

[Pathways]
Pentose phosphate pathway (map00030)
Microbial metabolism in diverse environments (map01120)

[Functional classification]
Enzymes > 4. Lyases > 4.1  Carbon-carbon lyases > 4.1.2  Aldehyde-lyases > 4.1.2.9  phosphoketolase
Enzymes > 4. Lyases > 4.1  Carbon-carbon lyases > 4.1.2  Aldehyde-lyases > 4.1.2.22  fructose-6-phosphate phosphoketolase

[Genes in model organisms]
Schizosaccharomyces pombe (fission yeast): SPOM_SPBC24C6.09C
Synechocystis sp. PCC 6803: slr0453

[Cross-references]
GO: 0050193 0047905

[References]
Meile L et al. Characterization of the D-xylulose 5-phosphate/D-fructose 6-phosphate phosphoketolase gene (xfp) from Bifidobacterium lactis. J Bacteriol 183:2929-36 (2001) doi:10.1128/JB.183.9.2929-2936.2001
Sanchez B et al. Bacterial and eukaryotic phosphoketolases: phylogeny, distribution and evolution. J Mol Microbiol Biotechnol 18:37-51 (2010) doi:10.1159/000274310
